Organism: Bifidobacterium animalis subsp. lactis (strain AD011)

Sub-pathway: L-methionine from L-homocysteine (MetE route)
Step 1 of 1: 5-methyltetrahydropteroyltriglutamate--homocysteine methyltransferase, gene metE (BLA_1400), UniProt B8DUK6, EC 2.1.1.14
  5-methyltetrahydropteroyltri-L-glutamate + L-homocysteine = tetrahydropteroyltri-L-glutamate + L-methionine [RHEA:21196]
  Cofactors: Zn(2+)
  Evidence for the pathway: by sequence model

Pathway: L-methionine biosynthesis via de novo pathway (amino-acid biosynthesis) in Bifidobacterium animalis subsp. lactis (strain AD011).
